ACSL4 (Homo sapiens): relations recorded in Recon X
The pairs below are inferred automatically from reactions and complexes. Any citations are for those, not for the pair itself.

ACSL4 catalyses a step that follows the step catalysed by AACS [PMID 10843999, 12623130, 15292367]; AANAT [PMID 8661026, 11889465, 12525535, 15292367, 18003621, 28193492]; ACAA1 [PMID 7649996, 7775433, 7923814, 8584017, 9568246, 9784915 and 11 more]; ACAA2 [PMID 7649996, 7775433, 7923814, 8584017, 9469587, 9568246 and 11 more]; ACADL [PMID 1047780, 8973539, 9784915, 10407780, 10479480, 10675551 and 3 more]; ACADM [PMID 1047780, 8973539, 9784915, 10479480, 11135616]; ACADSB [PMID 1047780, 8973539, 9784915, 10479480, 11135616]; ACAT1 [PMID 676035, 8584017, 9784915, 10479480, 10675551, 11707336]; ACAT2 [PMID 7911016, 8584017, 9380443, 9784915, 10479480, 10675551 and 9 more]; ACOT12 [PMID 238571, 2901103, 6109001, 10843999, 11696000, 11889465 and 19 more]; ACOT2 [PMID 9153233, 9784915, 10092594, 10479480, 10578051, 10675551 and 10 more]; ACOT4 [PMID 9153233, 9784915, 10092594, 10479480, 10578051, 10675551 and 12 more]; ACOT6 [PMID 9153233, 10092594, 10578051, 10817395, 10944470, 11013297 and 5 more]; ACOT7 [PMID 9153233, 9784915, 10092594, 10479480, 10578051, 10675551 and 24 more]; ACOT8 [PMID 1121274, 3746130, 6378901, 9153233, 9784915, 10092594 and 16 more]; ACOX1 [PMID 1047780, 8973539, 9784915, 10407780, 10479480, 10675551 and 3 more]; ACOX3 [PMID 1047780, 8973539, 9784915, 10407780, 10479480, 10675551 and 3 more]; ACP2 [PMID 3741411, 6884990, 10884298, 12239217, 12543708, 15026425 and 1 more]; ACP3 [PMID 3741411, 6884990, 10884298, 12239217, 12543708, 15026425 and 1 more]; ACP5 [PMID 3741411, 6884990, 10884298, 12239217, 12543708, 15026425 and 1 more]; ACP6 [PMID 3741411, 6884990, 10884298, 12239217, 12543708, 15026425 and 1 more]; ACSBG2 [PMID 15292367, 16868315, 17762044]; ACSL1 [PMID 1531127, 9784915, 10479480, 10675551, 11060359, 11356164 and 2 more]; ACSL3 [PMID 1531127, 9784915, 10479480, 10675551, 11060359, 11356164 and 2 more]; ACSL5 [PMID 1531127, 9784915, 10479480, 10675551, 11060359, 11356164 and 3 more].
ACSL4 catalyses a step that follows the step catalysed by ACSM1 [PMID 3297476, 9784915, 10479480, 10675551, 11470804, 11707336]; ACSS1 [PMID 4326157, 9784915, 10479480, 10675551, 11150295, 11707336]; ACSS2 [PMID 10843999, 12623130, 15292367]; ADH1A [PMID 9784915, 10479480, 10675551, 11707336]; ADH1B [PMID 9784915, 10479480, 10675551, 11707336]; ADH1C [PMID 9784915, 10479480, 10675551, 11707336]; ADH4 [PMID 9784915, 10479480, 10675551, 11707336]; ADH5 [PMID 9784915, 10479480, 10675551, 11707336]; ADH6 [PMID 9784915, 10479480, 10675551, 11707336]; ADH7 [PMID 9784915, 10479480, 10675551, 11707336]; ADK [PMID 15292367]; ADSL [PMID 1302001, 2004782, 15292367]; AGPAT1 [PMID 9212163, 9461603, 11889465, 12525535, 15292367, 15367102 and 10 more]; AGPAT2 [PMID 9212163, 9461603, 11889465, 12525535, 15292367, 15367102 and 10 more]; AGPAT4 [PMID 9212163, 9461603, 11889465, 12525535, 15292367, 15367102 and 10 more]; AGPAT5 [PMID 9212163, 9461603, 11889465, 12525535, 15292367, 15367102 and 11 more]; AK1 [PMID 15292367]; AK2 [PMID 195572, 8843353, 9434148, 9784915, 10479480, 10675551 and 2 more]; AK3 [PMID 9784915, 10479480, 10675551, 11485571, 11707336]; AK5 [PMID 9434148, 15292367]; AK7 [PMID 15292367]; ALAS1 [PMID 2263504, 9784915, 10479480, 10675551, 11707336]; ALAS2 [PMID 2263504, 9784915, 10479480, 10675551, 11707336]; ALDH1A3 [PMID 6884990, 11579996, 11946484, 12810727, 15292367]; ALDH1B1 [PMID 9784915, 9799565, 9862787, 11368003].
ACSL4 catalyses a step that follows the step catalysed by ALDH2 [PMID 9784915, 9799565, 9862787, 11368003]; ALDH3A1 [PMID 6884990, 9784915, 9799565, 9862787, 11368003, 11579996 and 3 more]; ALDH3A2 [PMID 8528251, 9133646, 9784915, 9799565, 9829906, 9862787 and 6 more]; ALDH3B1 [PMID 6884990, 11579996, 11946484, 12810727, 15292367, 17382292 and 3 more]; ALDH3B2 [PMID 6884990, 11579996, 11946484, 12810727, 15292367]; ALDH7A1 [PMID 9784915, 9799565, 9862787, 11368003]; ALDOB [PMID 1735445, 1988962, 2355017, 6361812, 7892212, 9784915 and 5 more]; ALDOC [PMID 1735445, 1988962, 2355017, 6361812, 7892212, 9784915 and 5 more]; ALPG [PMID 3741411, 6884990, 10884298, 12239217, 12543708, 15026425 and 1 more]; ALPI [PMID 3741411, 6884990, 10884298, 12239217, 12543708, 15026425 and 1 more]; ALPL [PMID 3741411, 6884990, 10884298, 12239217, 12543708, 15026425 and 1 more]; ALPP [PMID 3741411, 6884990, 10884298, 12239217, 12543708, 15026425 and 1 more]; AMACR [PMID 11060344, 11060359, 11356164]; AOX1 [PMID 131802, 1810251, 7061426, 7150652, 8717435, 16906315]; APRT [PMID 14674717, 15196008, 15292367]; ASNS [PMID 2564390, 2886907, 15292367]; BAAT [PMID 2037576, 8034703, 9153233, 9784915, 10092594, 10479480 and 21 more]; BCKDHB [PMID 2699399, 9665099, 9784915, 10479480, 10675551, 11707336]; BPNT1 [PMID 10224133, 15292367]; CFAP410 [PMID 1735445, 1988962, 2355017, 6361812, 7892212, 9784915 and 1 more]; CHAT [PMID 1339386, 10861222, 11889465, 12525535, 15292367, 18003621 and 1 more]; COASY [PMID 11889465, 11923312, 11994049, 12525535, 14514684, 15292367 and 2 more]; CPT1A [PMID 44, 1988962, 3955080, 7551818, 7977144, 8214594 and 42 more]; CPT1B [PMID 44, 1988962, 3955080, 7551818, 7977144, 8214594 and 42 more]; CPT1C [PMID 44, 1988962, 3955080, 7551818, 7977144, 8214594 and 31 more].
ACSL4 catalyses a step that follows the step catalysed by CPT2 [PMID 44, 1988962, 3955080, 7551818, 7977144, 8214594 and 35 more]; CRAT [PMID 3759988, 7654220, 7829107, 9784915, 10479480, 10675551 and 5 more]; CROT [PMID 2005, 7829107, 9784915, 10479480, 10675551, 11060359 and 5 more]; CS [PMID 9784915, 9933076, 10479480, 10675551, 11707336, 16006620]; CYP1A2 [PMID 9694844, 9784915]; CYP1B1 [PMID 9694844, 9784915]; CYP2A13 [PMID 9694844, 9784915]; CYP2A6 [PMID 9694844, 9784915]; CYP2B6 [PMID 9694844, 9784915]; CYP2C18 [PMID 9694844, 9784915]; CYP2C9 [PMID 9694844, 9784915]; CYP2D6 [PMID 9694844, 9784915]; CYP2E1 [PMID 9694844, 9784915]; CYP2F1 [PMID 9694844, 9784915]; CYP2J2 [PMID 9694844, 9784915]; CYP2S1 [PMID 9694844, 9784915]; CYP3A4 [PMID 9694844, 9784915]; CYP3A43 [PMID 9694844, 9784915]; CYP3A7 [PMID 9694844, 9784915]; CYP4B1 [PMID 9694844, 9784915]; CYP4F11 [PMID 9694844, 9784915]; CYP4F12 [PMID 9694844, 9784915]; CYP4F8 [PMID 9694844, 9784915]; CYP4X1 [PMID 9694844, 9784915]; CYP4Z1 [PMID 9694844, 9784915].
ACSL4 catalyses a step that follows the step catalysed by DGAT1 [PMID 9756920, 11481335, 11672446, 11889465, 12525535, 14521909 and 4 more]; DGAT2 [PMID 9756920, 11481335, 11672446, 11889465, 12525535, 14521909 and 4 more]; DHRS4 [PMID 8244977, 8847485, 9784915, 9862787]; ECHS1 [PMID 8188708, 9784915, 10479480, 10675551, 11580916, 11707336]; ELOVL1 [PMID 9784915, 10479480, 10970790, 11889465, 12371743, 12525535 and 5 more]; ELOVL4 [PMID 11138005, 11889465, 12525535, 15189125, 15292367, 16036915 and 3 more]; ENPP1 [PMID 1121274, 1315502, 1679347, 3194209, 3741411, 6378901 and 11 more]; ENTPD1 [PMID 7592562, 9784915, 10479480, 10675551, 11707336, 11923312 and 3 more]; ENTPD3 [PMID 7592562, 9784915, 10479480, 10675551, 11707336, 11923312 and 3 more]; ENTPD8 [PMID 7592562, 9784915, 10479480, 10675551, 11707336, 11923312 and 3 more]; FADS1 [PMID 15292367]; FAM227B [PMID 448355, 487087, 15292367]; FASN [PMID 2669958, 9759482, 9784915, 10479480, 10675551, 11060359 and 12 more]; GALK1 [PMID 448355, 487087, 15292367]; GANC [PMID 7018580, 7061426, 7150652, 8717435, 12370436, 16906315]; GBA1 [PMID 7061426, 7150652, 8717435, 15982918, 16906315]; GCAT [PMID 2263504, 9784915, 10479480, 10675551, 10712613, 11707336]; GLYAT [PMID 657530, 3707752, 9784915, 10079066, 10479480, 10675551 and 3 more]; GMPS [PMID 4073493, 9784915, 10479480, 10675551, 11707336, 15292367]; GNPAT [PMID 8186247, 9459311, 9784915, 10479480, 10553003, 10675551 and 8 more]; GNPNAT1 [PMID 11889465, 12525535, 15292367, 18003621, 18675810, 28193492]; GPAT4 [PMID 9212163, 9461603, 11889465, 12525535, 15292367, 15367102 and 12 more]; GPD2 [PMID 1924964, 2009071, 2884217, 7341659, 10843999, 15292367]; HADHB [PMID 7649996, 7775433, 7923814, 8584017, 9469587, 9568246 and 11 more]; HIBCH [PMID 8824301, 15292367].
ACSL4 catalyses a step that follows the step catalysed by HLCS [PMID 9784915, 10479480, 10675551, 11707336, 15292367]; HMGCR [PMID 1967820, 2991281, 6833883, 9784915, 10479480, 10698924 and 7 more]; HMGCS1 [PMID 1358203, 7913309, 11889465, 12525535, 15292367, 18003621 and 1 more]; HMGCS2 [PMID 1358203, 7893153, 9784915, 10479480, 10675551, 11707336 and 1 more]; IDH1 [PMID 1735445, 1988962, 2355017, 6361812, 7892212, 9784915 and 6 more]; IDH2 [PMID 1735445, 1988962, 2355017, 6361812, 7892212, 9784915 and 6 more]; ITPA [PMID 1735445, 1988962, 2355017, 6361812, 7892212, 9784915 and 5 more]; LEFTY1 [PMID 438652, 6173037, 10749848, 10884298, 15026425, 15292367]; MARK1 [PMID 1735445, 1988962, 2355017, 6361812, 7892212, 9784915 and 1 more]; MCAT [PMID 9784915, 10479480, 10675551, 11707336, 12882974]; MCCC1 [PMID 7059658, 9784915, 10479480, 10675551, 11707336]; MCCC2 [PMID 7059658, 9784915, 10479480, 10675551, 11707336]; MOGAT1 [PMID 11889465, 12525535, 12618427, 12824082, 14970677, 15292367 and 3 more]; MOGAT2 [PMID 11889465, 12525535, 12618427, 12824082, 14970677, 15292367 and 3 more]; MYO5B [PMID 8584017, 9784915, 10479480]; NADSYN1 [PMID 15292367]; NAGS [PMID 7126172, 8898873, 9784915, 10479480, 10675551, 11707336 and 2 more]; NME1 [PMID 1735445, 1988962, 2355017, 6361812, 7061426, 7150652 and 5 more]; NME1-NME2 [PMID 1735445, 1988962, 2355017, 6361812, 7892212, 9784915 and 1 more]; NME2 [PMID 1735445, 1988962, 2355017, 6361812, 7061426, 7150652 and 5 more]; NME3 [PMID 1735445, 1988962, 2355017, 6361812, 7061426, 7150652 and 5 more]; NME4 [PMID 1735445, 1988962, 2355017, 6361812, 7892212, 9784915 and 1 more]; NME5 [PMID 1735445, 1988962, 2355017, 6361812, 7892212, 9784915 and 1 more]; NME6 [PMID 1735445, 1988962, 2355017, 6361812, 7061426, 7150652 and 5 more]; NME7 [PMID 1735445, 1988962, 2355017, 6361812, 7892212, 9784915 and 1 more].
ACSL4 catalyses a step that follows the step catalysed by NUDT12 [PMID 3741411, 6884990, 10884298, 12239217, 12543708, 15026425 and 1 more]; NUDT2 [PMID 7767787, 9479504, 15292367]; NUDT5 [PMID 10567213, 10722730, 12717453, 15292367]; OXSM [PMID 9759482, 9784915, 10479480, 10675551, 11060359, 11356164 and 4 more]; PANK1 [PMID 1121274, 1679347, 3194209, 6378901, 8241273, 9784915 and 3 more]; PANK2 [PMID 1121274, 1679347, 3194209, 6378901, 8241273, 9784915 and 3 more]; PANK3 [PMID 1121274, 1679347, 3194209, 6378901, 8241273, 9784915 and 3 more]; PANK4 [PMID 1121274, 1679347, 3194209, 6378901, 8241273, 9784915 and 3 more]; PDE10A [PMID 8884271, 9210593, 9419816, 10725373, 10872825, 10906126 and 14 more]; PDE11A [PMID 8884271, 9210593, 9419816, 10725373, 10872825, 10906126 and 14 more]; PDE1B [PMID 8884271, 9210593, 9419816, 10725373, 10872825, 10906126 and 14 more]; PDE1C [PMID 8884271, 9210593, 9419816, 10725373, 10872825, 10906126 and 14 more]; PDE3A [PMID 8884271, 9210593, 9419816, 10725373, 10872825, 10906126 and 14 more]; PDE4A [PMID 8884271, 9210593, 9419816, 10725373, 10872825, 10906126 and 14 more]; PDE4B [PMID 8884271, 9210593, 9419816, 10725373, 10872825, 10906126 and 14 more]; PDE4D [PMID 8884271, 9210593, 9419816, 10725373, 10872825, 10906126 and 14 more]; PDE7B [PMID 8884271, 9210593, 9419816, 10725373, 10872825, 10906126 and 14 more]; PDE8B [PMID 8884271, 9210593, 9419816, 10725373, 10872825, 10906126 and 14 more]; PFKL [PMID 1735445, 1988962, 2355017, 6361812, 7892212, 9784915 and 1 more]; PFKM [PMID 1735445, 1988962, 2355017, 6361812, 7892212, 9784915 and 1 more]; PFKP [PMID 1735445, 1988962, 2355017, 6361812, 7892212, 9784915 and 1 more]; PGGHG [PMID 7061426, 7150652, 8717435, 16906315]; PIGW [PMID 11889465, 12525535, 14517336, 15292367, 18003621, 28193492]; PKLR [PMID 1735445, 1988962, 2355017, 6361812, 7892212, 9784915 and 1 more]; PKM [PMID 1735445, 1988962, 2355017, 6361812, 7892212, 9784915 and 1 more].
ACSL4 catalyses a step that follows the step catalysed by PPCDC [PMID 438652, 6173037, 9784915, 10479480, 10749848, 10884298 and 1 more]; PPCS [PMID 15292367]; PRPS1 [PMID 15292367]; PRPS2 [PMID 15292367]; PYCR1 [PMID 438652, 6173037, 10749848, 10884298, 15026425, 15292367]; PYCR2 [PMID 438652, 6173037, 10749848, 10884298, 15026425, 15292367]; PYCR3 [PMID 438652, 6173037, 10749848, 10884298, 15026425, 15292367]; PYGB [PMID 3346228, 7061426, 7150652, 8717435, 16906315]; PYGL [PMID 3346228, 7061426, 7150652, 8717435, 16906315]; PYGM [PMID 3346228, 7061426, 7150652, 8717435, 16906315]; SAT1 [PMID 1985966, 8360194, 11889465, 12525535, 12803540, 15292367 and 3 more]; SAT2 [PMID 12803540, 15292367]; SCD [PMID 8076640, 9620315, 9784915, 10479480, 10675551, 11707336]; SCD5 [PMID 8076640, 9620315, 9784915, 10479480, 10675551, 11707336]; SCP2 [PMID 9784915, 10479480, 10675551, 10706581, 11060359, 11356164 and 1 more]; SDS [PMID 34392, 6151837, 7696329, 9784915, 10479480, 10675551 and 4 more]; SEPHS1 [PMID 6461656, 8811175, 15292367]; SLC25A16 [PMID 9784915, 10479480, 10675551, 11707336, 14598172, 15292367]; SLC27A2 [PMID 9784915, 10198260, 10479480, 10675551, 11060359, 11356164 and 7 more]; SLC27A3 [PMID 15292367, 16357361, 16868315, 17495600, 17901542]; SLC27A4 [PMID 9, 2009, 10518211, 12856180, 15292367, 16357361 and 4 more]; SLC27A5 [PMID 6639941, 9784915, 10479480, 12856180, 15292367, 15522816 and 4 more]; SLC27A6 [PMID 15292367, 16357361, 16868315, 17495600, 17901542]; SLC2A1 [PMID 1701966, 2182619, 2656669, 3103217, 3170580, 3399500 and 28 more]; SLC2A10 [PMID 1701966, 2182619, 2656669, 3103217, 3170580, 3399500 and 27 more].
ACSL4 catalyses a step that follows the step catalysed by SLC2A11 [PMID 1701966, 2182619, 2656669, 3103217, 3170580, 3399500 and 27 more]; SLC2A12 [PMID 1701966, 2182619, 2656669, 3103217, 3170580, 3399500 and 27 more]; SLC2A14 [PMID 1701966, 2182619, 2656669, 3103217, 3170580, 3399500 and 27 more]; SLC2A2 [PMID 1701966, 2182619, 2656669, 3103217, 3170580, 3399500 and 27 more]; SLC2A3 [PMID 1701966, 2182619, 2656669, 3103217, 3170580, 3399500 and 27 more]; SLC2A4 [PMID 1701966, 2182619, 2656669, 3103217, 3170580, 3399500 and 27 more]; SLC2A6 [PMID 1701966, 2182619, 2656669, 3103217, 3170580, 3399500 and 27 more]; SLC2A7 [PMID 1701966, 2182619, 2656669, 3103217, 3170580, 3399500 and 27 more]; SLC2A8 [PMID 1701966, 2182619, 2656669, 3103217, 3170580, 3399500 and 27 more]; SLC2A9 [PMID 1701966, 2182619, 2656669, 3103217, 3170580, 3399500 and 27 more]; SLC33A1 [PMID 15292367]; SLC5A1 [PMID 2490366, 7061426, 7150652, 8063771, 8717435, 11024018 and 5 more]; SLC5A10 [PMID 1372904, 1415574, 7061426, 7150652, 7537337, 7789985 and 7 more]; SLC5A12 [PMID 1372904, 1415574, 7061426, 7150652, 7537337, 7789985 and 7 more]; SLC5A2 [PMID 1372904, 1415574, 7061426, 7150652, 7537337, 7789985 and 7 more]; SLC5A3 [PMID 1372904, 1415574, 7061426, 7150652, 7537337, 7789985 and 7 more]; SLC5A9 [PMID 1372904, 1415574, 7061426, 7150652, 7537337, 7789985 and 7 more]; SOAT1 [PMID 8049197, 8407899, 9756920, 9784915, 10438503, 10479480 and 9 more]; SOAT2 [PMID 8049197, 8407899, 9756920, 10438503, 11584272, 11889465 and 6 more]; SPR [PMID 1735445, 1988962, 2355017, 6361812, 7892212, 9784915 and 3 more]; SPTLC1 [PMID 9363775, 10722674, 11889465, 12525535, 15292367, 17023427 and 12 more]; SPTLC2 [PMID 9363775, 10722674, 11889465, 12525535, 15292367, 17023427 and 12 more]; SUCLA2 [PMID 9765291, 9784915, 10479480, 10675551, 11707336, 13783048]; SUCLG1 [PMID 9765291, 9784915, 10479480, 10675551, 11707336, 13783048]; SUCLG2 [PMID 9765291, 9784915, 10479480, 10675551, 11707336, 13783048].
ACSL4 catalyses a step that follows the step catalysed by TUBA8 [PMID 8188708, 9784915, 10479480, 10675551, 11580916, 11707336].
ACSL4 catalyses a step that precedes the step catalysed by AACS [PMID 10843999, 12623130, 15292367]; ACAA1 [PMID 1679347, 3821403, 7487879, 7649996, 7775433, 7876265 and 31 more]; ACAA2 [PMID 7649996, 7775433, 7923814, 8584017, 9469587, 9568246 and 13 more]; ACADL [PMID 1047780, 8973539, 9784915, 10407780, 10479480, 10675551 and 3 more]; ACADM [PMID 1047780, 2565344, 3035565, 8973539, 9784915, 9819701 and 6 more]; ACADS [PMID 2565344, 3035565, 9784915, 10479480, 10675551, 11707336 and 2 more]; ACADSB [PMID 1047780, 8973539, 9784915, 10479480, 11135616]; ACADVL [PMID 9510849, 9784915, 10479480, 10675551, 11707336, 20195903 and 1 more]; ACAT1 [PMID 676035, 8584017, 9784915, 10479480, 10675551, 11707336]; ACAT2 [PMID 8584017, 9784915, 10479480, 15292367]; ACLY [PMID 2295639, 15292367]; ACOT12 [PMID 238571, 2901103, 10843999, 14086739, 15292367]; ACOT2 [PMID 9153233, 9784915, 10092594, 10479480, 10578051, 10675551 and 8 more]; ACOT4 [PMID 9153233, 9784915, 10092594, 10479480, 10578051, 10675551 and 10 more]; ACOT6 [PMID 9153233, 10092594, 10578051, 10817395, 10944470, 11013297 and 5 more]; ACOT7 [PMID 9153233, 9784915, 10092594, 10479480, 10578051, 10675551 and 8 more]; ACOT8 [PMID 1121274, 3746130, 6378901, 9153233, 9784915, 10092594 and 14 more]; ACOX1 [PMID 1047780, 3821403, 7649996, 7876265, 8973539, 9271077 and 23 more]; ACOX2 [PMID 7649996, 9271077, 9784915, 9862787, 11060359, 11356164 and 2 more]; ACOX3 [PMID 1047780, 1679347, 7487879, 7649996, 8188243, 8973539 and 16 more]; ACP2 [PMID 3741411, 6884990, 10884298, 12239217, 12543708, 15026425 and 1 more]; ACP3 [PMID 3741411, 6884990, 10884298, 12239217, 12543708, 15026425 and 1 more]; ACP5 [PMID 3741411, 6884990, 10884298, 12239217, 12543708, 15026425 and 1 more]; ACP6 [PMID 3741411, 6884990, 10884298, 12239217, 12543708, 15026425 and 1 more]; ACSBG2 [PMID 15292367, 16868315, 17762044].
ACSL4 catalyses a step that precedes the step catalysed by ACSL1 [PMID 1531127, 9784915, 10479480, 10675551, 11060359, 11356164 and 2 more]; ACSL3 [PMID 1531127, 9784915, 10479480, 10675551, 11060359, 11356164 and 2 more]; ACSL5 [PMID 1531127, 9784915, 10479480, 10675551, 11060359, 11356164 and 3 more]; ACSM1 [PMID 3297476, 9784915, 10479480, 10675551, 11470804, 11707336]; ACSS1 [PMID 4326157, 9784915, 10479480, 10675551, 11150295, 11707336]; ACSS2 [PMID 10843999, 12623130, 15292367]; ADH1A [PMID 9784915, 10479480, 10675551, 11707336]; ADH1B [PMID 9784915, 10479480, 10675551, 11707336]; ADH1C [PMID 9784915, 10479480, 10675551, 11707336]; ADH4 [PMID 9784915, 10479480, 10675551, 11707336]; ADH5 [PMID 9784915, 10479480, 10675551, 11707336]; ADH6 [PMID 9784915, 10479480, 10675551, 11707336]; ADH7 [PMID 9784915, 10479480, 10675551, 11707336]; AK1 [PMID 15292367]; AK2 [PMID 195572, 5484814, 6182143, 8843353, 9434148, 9784915 and 8 more]; AK3 [PMID 9784915, 10479480, 10675551, 11485571, 11707336]; AK5 [PMID 9434148, 15292367]; AK7 [PMID 15292367]; ALDH1A3 [PMID 6884990, 11579996, 11946484, 12810727, 15292367]; ALDH1B1 [PMID 9784915, 9799565, 9862787, 11368003]; ALDH2 [PMID 9784915, 9799565, 9862787, 11368003]; ALDH3A1 [PMID 6884990, 9784915, 9799565, 9862787, 11368003, 11579996 and 3 more]; ALDH3A2 [PMID 9784915, 9799565, 9862787, 11368003]; ALDH3B1 [PMID 6884990, 11579996, 11946484, 12810727, 15292367]; ALDH3B2 [PMID 6884990, 11579996, 11946484, 12810727, 15292367].
ACSL4 catalyses a step that precedes the step catalysed by ALDH6A1 [PMID 1527093, 6418146, 9784915, 10479480, 10675551, 10947204 and 1 more]; ALDH7A1 [PMID 9784915, 9799565, 9862787, 11368003]; ALDOB [PMID 1735445, 1988962, 2355017, 6361812, 7892212, 9784915 and 5 more]; ALDOC [PMID 1735445, 1988962, 2355017, 6361812, 7892212, 9784915 and 5 more]; ALOX12 [PMID 2217179, 2377602, 15292367]; ALOX12B [PMID 9618483, 15292367]; ALOX15 [PMID 11839751, 15292367]; ALOX15B [PMID 11839751, 15292367]; ALOX5 [PMID 2829172, 15292367]; ALPG [PMID 3741411, 6884990, 10884298, 12239217, 12543708, 15026425 and 1 more]; ALPI [PMID 3741411, 6884990, 10884298, 12239217, 12543708, 15026425 and 1 more]; ALPL [PMID 3741411, 6884990, 10884298, 12239217, 12543708, 15026425 and 1 more]; ALPP [PMID 3741411, 6884990, 10884298, 12239217, 12543708, 15026425 and 1 more]; AMACR [PMID 11060344, 11060359, 11356164]; AMPD1 [PMID 1400401, 1429593, 2345176, 9857047, 11889465, 12525535 and 3 more]; AMPD2 [PMID 1400401, 1429593, 2345176, 9857047, 11889465, 12525535 and 3 more]; AMPD3 [PMID 1400401, 1429593, 2345176, 9857047, 11889465, 12525535 and 3 more]; AOX1 [PMID 131802, 1810251, 7061426, 7150652, 8717435, 16906315]; BAAT [PMID 9153233, 9784915, 10092594, 10479480, 10578051, 10675551 and 13 more]; BCKDHA [PMID 1429740, 2914958, 9784915, 10479480, 10675551, 11707336]; BCKDHB [PMID 1429740, 2699399, 2914958, 9665099, 9784915, 10479480 and 2 more]; CFAP410 [PMID 1735445, 1988962, 2355017, 6361812, 7892212, 9784915 and 1 more]; CHAT [PMID 10861222, 15292367]; CPS1 [PMID 1550832, 9784915, 10479480, 10675551, 11707336]; CPT1A [PMID 44, 1988962, 3955080, 7551818, 7977144, 8214594 and 38 more].
ACSL4 catalyses a step that precedes the step catalysed by CPT1B [PMID 44, 1988962, 3955080, 7551818, 7977144, 8214594 and 38 more]; CPT1C [PMID 44, 1988962, 3955080, 7551818, 7977144, 8214594 and 30 more]; CPT2 [PMID 44, 1528846, 1988962, 3955080, 7551818, 7977144 and 36 more]; CRAT [PMID 3759988, 7654220, 7829107, 9784915, 10479480, 10675551 and 5 more]; CROT [PMID 2005, 7829107, 9784915, 10479480, 10675551, 11060359 and 5 more]; CYP1A2 [PMID 9694844, 9784915]; CYP1B1 [PMID 9694844, 9784915]; CYP2A13 [PMID 9694844, 9784915]; CYP2A6 [PMID 9694844, 9784915]; CYP2B6 [PMID 9694844, 9784915]; CYP2C18 [PMID 9694844, 9784915]; CYP2C9 [PMID 9694844, 9784915]; CYP2D6 [PMID 9694844, 9784915]; CYP2E1 [PMID 9694844, 9784915]; CYP2F1 [PMID 9694844, 9784915]; CYP2J2 [PMID 9694844, 9784915]; CYP2S1 [PMID 9694844, 9784915]; CYP3A4 [PMID 9694844, 9784915]; CYP3A43 [PMID 9694844, 9784915]; CYP3A7 [PMID 9694844, 9784915]; CYP4B1 [PMID 9694844, 9784915]; CYP4F11 [PMID 9694844, 9784915]; CYP4F12 [PMID 9694844, 9784915]; CYP4F2 [PMID 8244977, 9784915, 9862787]; CYP4F22 [PMID 8244977, 9784915, 9862787].
ACSL4 catalyses a step that precedes the step catalysed by CYP4F3 [PMID 8244977, 9784915, 9862787]; CYP4F8 [PMID 9694844, 9784915]; CYP4X1 [PMID 9694844, 9784915]; CYP4Z1 [PMID 9694844, 9784915]; DBT [PMID 1429740, 2914958, 9784915, 10479480, 10675551, 11707336]; DHRS4 [PMID 8244977, 8847485, 9784915, 9862787]; DLD [PMID 1429740, 1542694, 2914958, 9784915, 10479480, 10675551 and 3 more]; DLST [PMID 1542694, 9784915, 10479480, 10675551, 11707336]; ECHS1 [PMID 9784915, 10479480, 10675551, 11707336, 20195903, 20490924]; EHHADH [PMID 1679347, 7487879, 8188243, 9784915, 10479480, 10675551 and 6 more]; ELOVL1 [PMID 9784915, 10479480, 10970790, 11889465, 12371743, 12525535 and 2 more]; ELOVL4 [PMID 11138005, 15189125, 15292367]; ENPP1 [PMID 1121274, 1679347, 3194209, 3741411, 6378901, 6884990 and 10 more]; ENTPD1 [PMID 7592562, 9784915, 10479480, 10675551, 11707336]; ENTPD3 [PMID 7592562, 9784915, 10479480, 10675551, 11707336]; ENTPD8 [PMID 7592562, 9784915, 10479480, 10675551, 11707336]; FASN [PMID 9759482, 9784915, 10479480, 10675551, 11060359, 11356164 and 6 more]; G6PD [PMID 4382012, 7061426, 7150652, 8717435, 13575411, 16906315]; GCAT [PMID 9784915, 10479480, 10675551, 10712613, 11707336]; GLYAT [PMID 657530, 3707752, 9784915, 10079066, 10479480, 10675551 and 3 more]; GLYCTK [PMID 4561013, 12815048, 15292367]; GMPS [PMID 4073493, 9784915, 10479480, 10675551, 11707336]; GPD2 [PMID 1924964, 2009071, 2884217, 7341659, 10843999, 15292367]; GPI [PMID 2241164, 7061426, 7150652, 8530082, 8717435, 16906315 and 1 more]; HADH [PMID 9784915, 10479480, 10675551, 11707336, 20195903, 20490924].
ACSL4 catalyses a step that precedes the step catalysed by HADHB [PMID 7649996, 7775433, 7923814, 8584017, 9469587, 9568246 and 13 more]; HSD17B4 [PMID 1679347, 3821403, 7487879, 7876265, 8188243, 9784915 and 20 more]; IDH1 [PMID 1735445, 1988962, 2355017, 6361812, 7892212, 9784915 and 2 more]; IDH2 [PMID 1735445, 1988962, 2355017, 6361812, 7892212, 9784915 and 2 more]; ISYNA1 [PMID 7061426, 7150652, 8717435, 12941308, 16906315]; ITPA [PMID 1735445, 1988962, 2355017, 6361812, 7892212, 9784915 and 3 more]; LEFTY1 [PMID 438652, 6173037, 10749848, 10884298, 15026425, 15292367]; MARK1 [PMID 1735445, 1988962, 2355017, 6361812, 7892212, 9784915 and 1 more]; MCAT [PMID 9784915, 10479480, 10675551, 11707336, 12882974]; MCCC1 [PMID 7059658, 9784915, 10479480, 10675551, 11707336]; MCCC2 [PMID 7059658, 9784915, 10479480, 10675551, 11707336]; MYO5B [PMID 8584017, 9784915, 10479480]; NAGS [PMID 7126172, 8898873, 9784915, 10479480, 10675551, 11707336 and 2 more]; NME1 [PMID 1735445, 1988962, 2355017, 6361812, 7061426, 7150652 and 5 more]; NME1-NME2 [PMID 1735445, 1988962, 2355017, 6361812, 7892212, 9784915 and 1 more]; NME2 [PMID 1735445, 1988962, 2355017, 6361812, 7061426, 7150652 and 5 more]; NME3 [PMID 1735445, 1988962, 2355017, 6361812, 7061426, 7150652 and 5 more]; NME4 [PMID 1735445, 1988962, 2355017, 6361812, 7892212, 9784915 and 1 more]; NME5 [PMID 1735445, 1988962, 2355017, 6361812, 7892212, 9784915 and 1 more]; NME6 [PMID 1735445, 1988962, 2355017, 6361812, 7061426, 7150652 and 5 more]; NME7 [PMID 1735445, 1988962, 2355017, 6361812, 7892212, 9784915 and 1 more]; NT5C2 [PMID 11133996, 15292367]; NUDT12 [PMID 3741411, 6884990, 10884298, 12239217, 12543708, 15026425 and 1 more]; OGDH [PMID 1542694, 9784915, 10479480, 10675551, 11707336]; OXSM [PMID 9759482, 9784915, 10479480, 10675551, 11060359, 11356164 and 4 more].
ACSL4 catalyses a step that precedes the step catalysed by PANK1 [PMID 1121274, 1679347, 3194209, 6378901, 8241273, 9784915 and 3 more]; PANK2 [PMID 1121274, 1679347, 3194209, 6378901, 8241273, 9784915 and 3 more]; PANK3 [PMID 1121274, 1679347, 3194209, 6378901, 8241273, 9784915 and 3 more]; PANK4 [PMID 1121274, 1679347, 3194209, 6378901, 8241273, 9784915 and 3 more]; PDHA1 [PMID 9784915, 10479480, 10675551, 11707336, 12372595, 16436377]; PDHA2 [PMID 9784915, 10479480, 10675551, 11707336, 12372595, 16436377]; PDHB [PMID 9784915, 10479480, 10675551, 11707336, 12372595, 16436377]; PDHX [PMID 1542694, 9784915, 10479480, 10675551, 11707336, 12372595 and 1 more]; PFKL [PMID 1735445, 1988962, 2355017, 6361812, 7892212, 9784915 and 1 more]; PFKM [PMID 1735445, 1988962, 2355017, 6361812, 7892212, 9784915 and 1 more]; PFKP [PMID 1735445, 1988962, 2355017, 6361812, 7892212, 9784915 and 1 more]; PGM1 [PMID 4829444, 7061426, 7150652, 8717435, 16906315]; PGM2 [PMID 4829444, 7061426, 7150652, 8717435, 16906315]; PKLR [PMID 1735445, 1988962, 2355017, 6361812, 7892212, 9784915 and 1 more]; PKM [PMID 1735445, 1988962, 2355017, 6361812, 7892212, 9784915 and 1 more]; PPCDC [PMID 438652, 6173037, 9784915, 10479480, 10749848, 10884298 and 1 more]; PRPS1 [PMID 15292367]; PRPS2 [PMID 15292367]; PTGS1 [PMID 1907252, 9784915, 10479480, 11034610, 14511332, 15292367]; PTGS2 [PMID 1907252, 9784915, 10479480, 11034610, 14511332, 15292367]; PYCR1 [PMID 438652, 6173037, 10749848, 10884298, 15026425, 15292367]; PYCR2 [PMID 438652, 6173037, 10749848, 10884298, 15026425, 15292367]; PYCR3 [PMID 438652, 6173037, 10749848, 10884298, 15026425, 15292367]; SCD [PMID 8076640, 9620315, 9784915, 10479480, 10675551, 11707336]; SCD5 [PMID 8076640, 9620315, 9784915, 10479480, 10675551, 11707336].
ACSL4 catalyses a step that precedes the step catalysed by SCP2 [PMID 1703300, 9784915, 10479480, 10675551, 10706581, 11060359 and 2 more]; SLC25A16 [PMID 9784915, 10479480, 10675551, 11707336, 14598172, 15292367]; SLC27A2 [PMID 9784915, 10198260, 10479480, 10675551, 11060359, 11356164 and 7 more]; SLC27A3 [PMID 15292367, 16357361, 16868315, 17495600, 17901542]; SLC27A4 [PMID 9, 2009, 10518211, 12856180, 15292367, 16357361 and 4 more]; SLC27A5 [PMID 6639941, 9784915, 10479480, 12856180, 15292367, 15522816 and 4 more]; SLC27A6 [PMID 15292367, 16357361, 16868315, 17495600, 17901542]; SPR [PMID 1735445, 1988962, 2355017, 6361812, 7892212, 9784915 and 3 more]; SUCLA2 [PMID 9765291, 9784915, 10479480, 10675551, 11707336, 13783048]; SUCLG1 [PMID 9765291, 9784915, 10479480, 10675551, 11707336, 13783048]; SUCLG2 [PMID 9765291, 9784915, 10479480, 10675551, 11707336, 13783048]; TUBA8 [PMID 3821403, 7876265, 9784915, 9827430, 10479480, 10675551 and 14 more].
ACSL4 controls consumption of 20-carboxyleukotriene E4 [PMID 9784915]; D-glucopyranose [PMID 7061426, 7150652, 8717435, 16906315]; ITP(3-) [PMID 7061426, 7150652, 8717435, 16906315]; adenosine 5'-monophosphate [PMID 9784915, 10479480, 10675551, 11060359, 11356164, 11707336 and 1 more]; alpha-linolenate [PMID 9784915, 10479480]; alpha-linolenoyl-CoA [PMID 9784915, 10479480]; arachidonate [PMID 11889465, 12525535, 15292367, 18003621]; arachidonoyl-CoA(4-) [PMID 15292367]; coenzyme A(4-) [PMID 9784915, 10479480, 10675551, 11060359, 11356164, 11707336 and 5 more]; linoleate [PMID 9784915, 10479480, 10675551, 11707336]; margarate [PMID 15292367]; palmitoleate [PMID 9784915, 10479480]; palmitoleoyl-CoA(4-) [PMID 9784915, 10479480]; pentadecanoate [PMID 15292367].
ACSL4 controls production of 20-carboxyleukotriene E4 [PMID 9784915]; D-glucopyranose 6-phosphate(2-) [PMID 7061426, 7150652, 8717435, 16906315]; IDP(3-) [PMID 7061426, 7150652, 8717435, 16906315]; adenosine 5'-monophosphate [PMID 9784915, 10479480, 10675551, 11060359, 11356164, 11707336 and 1 more]; alpha-linolenate [PMID 9784915, 10479480]; alpha-linolenoyl-CoA [PMID 9784915, 10479480]; arachidonate [PMID 15292367]; arachidonoyl-CoA(4-) [PMID 11889465, 12525535, 15292367, 18003621]; coenzyme A(4-) [PMID 9784915, 10479480, 10675551, 11060359, 11356164, 11707336 and 1 more]; linoleate [PMID 9784915, 10479480, 10675551, 11707336]; margarate [PMID 15292367]; palmitoleate [PMID 9784915, 10479480]; palmitoleoyl-CoA(4-) [PMID 9784915, 10479480]; pentadecanoate [PMID 15292367].